Calcium phosphate, dihydrate, dibasic (USP)
KEGG drug D00937
Also called: Dibasic calcium phosphate hydrate (JP18); Calster (TN)

[Properties]
  Formula: HPO4. 2H2O. Ca
  Exact mass: 171.9450
  Mol weight: 172.09

[Efficacy]
  Supplement (calcium), Pharmaceutic aid (tablet base)

[Class]
  Gastrointestinal agent
  DG01980  Calcium
  Musculo-skeletal system agent
  DG03232  Osteoporosis agent

[Classification]
  Anatomical Therapeutic Chemical (ATC) classification > A ALIMENTARY TRACT AND METABOLISM > A12 MINERAL SUPPLEMENTS > A12A CALCIUM > A12AA Calcium > A12AA01 Calcium phosphate
  Therapeutic category of drugs in Japan > 3  Agents affecting metabolism > 32  Nutrients, tonics > 321  Calcium preparations > 3216  Calcium phosphates
  Classification of Japanese OTC drugs > Nourishing tonics and health supplements > 44 Calcium based drugs
  Risk category of Japanese OTC drugs > Third-class OTC drugs > Inorganic and organic chemicals > Dibasic calcium phosphate
  Drug groups > Gastrointestinal agent > DG01980  Calcium > DG00134  Calcium phosphate
  Drug groups > Musculo-skeletal system agent > DG03232  Osteoporosis agent
  Drug classes > Musculo-skeletal system agent > DG03232  Osteoporosis agent
  Drugs listed in the Japanese Pharmacopoeia > Chemicals

[Comment]
  Therapeutic category: 3216
  ATC code: A12AA01
  Chemical structure group: DG00134
  Product (DG00134): D00937<JP>

[Cross-references]
  CAS: 7789-77-7
  PubChem: 7848000
  ChEBI: 4496
  LigandBox: D00937
  NIKKAJI: J398.398F
